trans-4-hydroxy-L-proline degradation I

Organisms with evidence: Homo sapiens, Thermotoga maritima
Source: MetaCyc
The source copy stores no step order; order and directions below are inferred from shared metabolites.

Reaction steps:
1. trans-4-hydroxy-L-proline + an electron-transfer quinone [out] => (3R,5S)-3-hydroxy-1-pyrroline-5-carboxylate + H+ + an electron-transfer quinol [out] (EC 1.5.5.3; RXN66-545)
   enzyme: hydroxyproline dehydrogenase [Homo sapiens], encoded by PRODH2 (Q9UF12)
2. (3R,5S)-3-hydroxy-1-pyrroline-5-carboxylate + H2O + H+ <=> L-4-hydroxyglutamate semialdehyde (RXN-14471; spontaneous)
3. L-4-hydroxyglutamate semialdehyde + NAD+ + H2O => erythro-4-hydroxy-L-glutamate + NADH + 2 H+ (EC 1.2.1.-; RXN-14472)
   enzyme: L-4-hydroxyglutamate semialdehyde dehydrogenase [Homo sapiens], encoded by ALDH4A1 (P30038)
   enzyme: L-4-hydroxyglutamate semialdehyde dehydrogenase, gene not recorded (protein Δ1-pyrroline-5-carboxylate dehydrogenase)
4. erythro-4-hydroxy-L-glutamate + 2-oxoglutarate <=> (4R)-4-hydroxy-2-oxoglutarate + L-glutamate (EC 2.6.1.23; 4-HYDROXYGLUTAMATE-AMINOTRANSFERASE-RXN)
   enzyme: erythro-4-hydroxyl-L-glutamate aminotransferase [Homo sapiens], encoded by GOT2 (P00505); located in mitochondrion
   enzyme: 4-hydroxyglutamate transaminase, gene not recorded; cofactors: Mn2+; inhibited by phenylhydrazine, hydroxylamine, maleate (competitive), p-chloromercuribenzoate, N-ethylmaleimide, L-aspartate, glutarate (competitive), L-glutamate
5. (4R)-4-hydroxy-2-oxoglutarate <=> glyoxylate + pyruvate (EC 4.1.3.16; 4OH2OXOGLUTARALDOL-RXN)
   enzyme: 4-hydroxy-2-ketoglutarate aldolase, gene not recorded; inhibited by 3-bromopyruvate (competitive), oxaloacetate (competitive), pyruvate (competitive), 3-mercaptopyruvate, hydroxypyruvate
   enzyme: 4-hydroxy-2-oxoglutarate aldolase [Thermotoga maritima], encoded by TM0066 (Q9WXS1)
   enzyme: 4-hydroxy-2-oxoglutarate aldolase [Homo sapiens], encoded by HOGA1 (Q86XE5)

Genes (5): PRODH2, ALDH4A1, GOT2, TM0066, HOGA1

Identifier: HYDROXYPRODEG-PWY
Synonyms: trans-4-hydroxy-L-proline degradation I,4-hydroxyproline degradation
Pathway class: hydroxy-L-proline Degradation
Expected taxonomic range: Metazoa
